Pathway: tRNA-queuosine biosynthesis
Organism: Alkaliphilus metalliredigens (strain QYMF)

Class: tRNA modification

Member: S-adenosylmethionine:tRNA ribosyltransferase-isomerase, gene queA (Amet_2341), UniProt A6TQM7, EC 2.4.99.17
  7-aminomethyl-7-carbaguanosine(34) in tRNA + S-adenosyl-L-methionine = epoxyqueuosine(34) in tRNA + adenine + L-methionine + 2 H(+) [RHEA:32155]
  Location: Cytoplasm
  Function: Transfers and isomerizes the ribose moiety from AdoMet to the 7-aminomethyl group of 7-deazaguanine (preQ1-tRNA) to give epoxyqueuosine (oQ-tRNA).
  Evidence for the pathway: by sequence model
Member: NADPH-dependent 7-cyano-7-deazaguanine reductase, gene queF (Amet_4435), UniProt A6TWD9, EC 1.7.1.13
  7-aminomethyl-7-carbaguanine + 2 NADP(+) = 7-cyano-7-carbaguanine + 2 NADPH + 3 H(+) [RHEA:13409]
  Location: Cytoplasm
  Evidence for the pathway: by sequence model
